ModelSEED model template for archaea, version 6. Each reaction is followed by the functional roles that bring it into a model.

NADPH + O2 + H+ + Naphthalene => H2O + NADP + (1R,2S)-Naphthalene epoxide (rxn04807; conditional)
GSH + (1R,2S)-Naphthalene epoxide <=> (1R)-Hydroxy-(2R)-glutathionyl-1,2-dihydronaphthalene (rxn04809; conditional)
NADPH + O2 + H+ + Naphthalene => H2O + NADP + (1S,2R)-Naphthalene epoxide (rxn04808; conditional)
GSH + (1S,2R)-Naphthalene epoxide <=> (1R)-Glutathionyl-(2R)-hydroxy-1,2-dihydronaphthalene (rxn04810; conditional)
NADPH + O2 + H+ + 1-Nitronaphthalene => H2O + NADP + 1-Nitronaphthalene-7,8-oxide (rxn04828; conditional)
GSH + 1-Nitronaphthalene-7,8-oxide <=> 1-Nitro-7-hydroxy-8-glutathionyl-7,8-dihydronaphthalene (rxn04830; conditional)
NADPH + O2 + H+ + 1-Nitronaphthalene => H2O + NADP + 1-Nitronaphthalene-5,6-oxide (rxn04829; conditional)
GSH + 1-Nitronaphthalene-5,6-oxide <=> 1-Nitro-5-hydroxy-6-glutathionyl-5,6-dihydronaphthalene (rxn04832; conditional)
NADPH + O2 + H+ + Bromobenzene => H2O + NADP + Bromobenzene-3,4-oxide (rxn04869; conditional)
GSH + Bromobenzene-3,4-oxide <=> 3,4-Dihydro-3-hydroxy-4-S-glutathionyl bromobenzene (rxn04872; conditional)
NADPH + O2 + H+ + Bromobenzene => H2O + NADP + Bromobenzene-2,3-oxide (rxn04871; conditional)
GSH + Bromobenzene-2,3-oxide <=> 2,3-Dihydro-2-S-glutathionyl-3-hydroxy bromobenzene (rxn04873; conditional)
Bromobenzene-3,4-oxide <=> 4-Bromophenol (rxn04876; gapfilling)
H2O + Bromobenzene-3,4-oxide <=> Bromobenzene-3,4-dihydrodiol (rxn04874; conditional)
Bromobenzene-2,3-oxide <=> 2-Bromophenol (rxn04877; gapfilling)
H2O + Bromobenzene-2,3-oxide <=> Bromobenzene-2,3-dihydrodiol (rxn04875; conditional)
NADPH + O2 + 4-Bromophenol => H2O + NADP + 4-Bromophenol-2,3-epoxide (rxn04878; conditional)
H+ + 4-Bromophenol-2,3-epoxide <=> 4-Bromocatechol (rxn04879; gapfilling)
NADPH + O2 + H+ + Benzpyrene => H2O + NADP + Benzo[a]pyrene-9,10-oxide (rxn04882; conditional)
NADPH + O2 + H+ + Benzpyrene => H2O + NADP + Benzo[a]pyrene-7,8-oxide (rxn04883; conditional)
H2O + Benzo[a]pyrene-7,8-oxide <=> Benzo[a]pyrene-7,8-diol (rxn04885; conditional)
GSH + Benzo[a]pyrene-7,8-diol <=> H2O + 7,8-Dihydro-7-hydroxy-8-S-glutathionyl-benzo[a]pyrene (rxn04887; conditional)
NADPH + O2 + H+ + Benzpyrene => H2O + NADP + Benzo[a]pyrene-4,5-oxide (rxn04884; conditional)
GSH + Benzo[a]pyrene-4,5-oxide <=> 4,5-Dihydro-4-hydroxy-5-S-glutathionyl-benzo[a]pyrene (rxn04886; conditional)
Benzo[a]pyrene-9,10-oxide <=> 9-Hydroxybenzo[a]pyrene (rxn04889; gapfilling)
NADPH + O2 + H+ + 9-Hydroxybenzo[a]pyrene => H2O + NADP + 9-Hydroxybenzo[a]pyrene-4,5-oxide (rxn04890; conditional)
NADPH + O2 + H+ + Vinylidene chloride => H2O + NADP + 2,2-Dichloroacetaldehyde (rxn04891; conditional)
GSH + 2,2-Dichloroacetaldehyde <=> S-(2,2-Dichloro-1-hydroxy)ethyl glutathione (rxn04894; conditional)
NADPH + O2 + H+ + Vinylidene chloride => H2O + NADP + 2,2-Dichlorooxirane (rxn04892; conditional)
GSH + 2,2-Dichlorooxirane <=> H+ + Cl- + 2-(S-Glutathionyl)acetyl chloride (rxn04895; conditional)
GSH + 2-(S-Glutathionyl)acetyl chloride <=> H+ + Cl- + 2-(S-Glutathionyl)acetyl glutathione (rxn07181; conditional)
H2O + 2-(S-Glutathionyl)acetyl glutathione <=> GSH + H+ + 2-S-Glutathionyl acetate (rxn04927; gapfilling)
NADPH + O2 + H+ + Vinylidene chloride => H2O + NADP + Chloroacetyl chloride (rxn04893; conditional)
GSH + Chloroacetyl chloride <=> H+ + Cl- + S-(2-Chloroacetyl)glutathione (rxn04896; conditional)
H2O + 2,2-Dichloroacetaldehyde <=> 2,2-Dichloro-1,1-ethanediol (rxn04898; gapfilling)
NADPH + O2 + H+ + TCE => H2O + NADP + TCE epoxide (rxn04901; conditional)
TCE epoxide <=> Dichloroacetyl chloride (rxn04905; gapfilling)
NADPH + O2 + H+ + TCE => H2O + NADP + Chloral (rxn04902; conditional)
GSH + TCE <=> H+ + Cl- + DCVG (rxn04903; conditional)
H2O + Chloral <=> Chloral hydrate (rxn04904; gapfilling)
NAD + Chloral hydrate <=> NADH + 2 H+ + Trichloroacetate (rxn04907; conditional)
NADH + H+ + Chloral hydrate <=> H2O + NAD + Trichloroethanol (rxn04908; conditional)
UDPglucuronate + Trichloroethanol <=> UDP + Urochloralic acid (rxn04909; conditional)
NADPH + O2 + 1,2-Dibromoethane => H2O + NADP + HBr + 2-Bromoacetaldehyde (rxn04915; conditional)
GSH + 2-Bromoacetaldehyde <=> H+ + HBr + S-(Formylmethyl)glutathione (rxn04919; conditional)
GSH + 1,2-Dibromoethane <=> H+ + 2 HBr + Glutathione episulfonium ion (rxn04916; conditional)
H2O + Glutathione episulfonium ion <=> H+ + S-(2-Hydroxyethyl)glutathione (rxn04920; gapfilling)
GSH + (1S,2R)-Naphthalene epoxide <=> (1S)-Hydroxy-(2S)-glutathionyl-1,2-dihydronaphthalene (rxn04811; conditional)
(1R,2S)-Naphthalene epoxide <=> 1-Naphthol (rxn04816; gapfilling)
(1S,2R)-Naphthalene epoxide <=> 1-Naphthol (rxn04817; gapfilling)
(1R,2S)-Naphthalene epoxide <=> 2-Naphthol (rxn04818; gapfilling)
NADPH + O2 + H+ + 2-Naphthol => H2O + NADP + 1,2-Naphthalenediol (rxn04827; conditional)
(1S,2R)-Naphthalene epoxide <=> 2-Naphthol (rxn04819; gapfilling)
H2O + (1R,2S)-Naphthalene epoxide <=> 1,2-Dihydronaphthalene-1,2-diol (rxn04820; conditional)
NADP + 1,2-Dihydronaphthalene-1,2-diol <=> NADPH + H+ + 1,2-Naphthalenediol (rxn04822; conditional)
H2O + (1S,2R)-Naphthalene epoxide <=> 1,2-Dihydronaphthalene-1,2-diol (rxn04821; conditional)
NADPH + O2 + H+ + 1,2-Dihydronaphthalene-1,2-diol => H2O + NADP + 1,2-Dihydroxy-3,4-epoxy-1,2,3,4-tetrahydronaphthalene (rxn04823; conditional)
GSH + 1-Nitronaphthalene-7,8-oxide <=> 1-Nitro-7-glutathionyl-8-hydroxy-7,8-dihydronaphthalene (rxn04831; conditional)
GSH + 1-Nitronaphthalene-5,6-oxide <=> 1-Nitro-5-glutathionyl-6-hydroxy-5,6-dihydronaphthalene (rxn04833; conditional)
H2O + 1-Nitronaphthalene-5,6-oxide <=> 1,2-Dihydro-5-nitro-1,2-naphthalenediol (rxn04834; conditional)
NADPH + O2 + H+ + Benzo[a]pyrene-7,8-diol => H2O + NADP + Benzo[a]pyrene-7,8-dihydrodiol-9,10-oxide (rxn04888; conditional)

Name of this pathway: Metabolism of xenobiotics by cytochrome P450